# mmu-miR-470-5p

Organism: Mus musculus
Source: miRTarBase
Content: experimentally tested microRNA to target interactions; genes are those of the organism named

Repressed targets with strong evidence (3):
- Bdnf (brain derived neurotrophic factor): Luciferase reporter assay, qRT-PCR, Western blotting; Luciferase reporter assay, qRT-PCR, Western blotting (site UUAGUCGAUUAAUGUGACGGA); PMID 33654403
- Nanog (Nanog homeobox): qRT-PCR, Luciferase reporter assay, Western blot (site GAACAAGGTCCTTGCCAGGAA); PMID 18806776
- Pou5f1 (POU domain, class 5, transcription factor 1): qRT-PCR, Luciferase reporter assay, Western blot (site AACTCCCGAGGAGTCCCAGGA); PMID 18806776

Weak evidence from HITS-CLIP, PMID 19536157 (1):
4930563E22Rik

Weak evidence from HITS-CLIP, PMID 21258322 (17):
1810030O07Rik, 2900026A02Rik, Acnat1, Amy2a2, Amy2a3, Amy2a4, Cln8, Colec12, Ddx19b, Hmmr, Intu, Mrpl19, Oxsm, Siglece, Slc7a14, Terf2ip, Utp23

Weak evidence from HITS-CLIP, PMID 23142080 (2):
- Wipf2 (WAS/WASL interacting protein family, member 2)
- Dcp2 (decapping mRNA 2)

Weak evidence from HITS-CLIP, PMID 23597149 (1):
- Zbtb44 (zinc finger and BTB domain containing 44)

Weak evidence from HITS-CLIP, PMID 25083871 (1):
Gldn
